J:145804LN
GO-CAM causal activity model. Organism: Homo sapiens.

Activities:
1. protein binding, enabled by RGS22 [physical interaction: PMID 18703424]
   occurs in: cellular_component [PMID 18703424]; testis [PMID 18703424]
2. protein binding, enabled by RGS22 [physical interaction: PMID 18703424]
Other statements:
- RGS22 (located in cytoplasm (part of spermatid)) [direct assay: PMID 18703424]
- RGS22 (located in cytoplasm (part of spermatogonium)) [direct assay: PMID 18703424]
- RGS22 (located in nucleus (part of spermatid)) [direct assay: PMID 18703424]

Gene products: RGS22